Dual RNA-seq provides novel insight into the roles of dksA from Pseudomonas plecoglossicida in pathogen-host interactions with large yellow croakers (Larimichthys crocea)
Dual RNA-seq provides novel insight into the roles of dksA from Pseudomonas plecoglossicida in pathogen-host interactions with large yellow croakers (Larimichthys crocea) . Lu-Ying Wang, et al. Zool Res. 2020 Jul;41(4):410-422. PMC7340521, F7

. Schematic overview of response of TNF signaling pathway of L. crocea to P. plecoglossicida infection .

Candidate Homo sapiens genes, from OCR of the figure and alias matching: TNF, LTA, FADD, TRADD, TRAF2, TRAF3, CASP10, CASP8, TAB2, TAB3, TAB1, CASP7, MLKL, ITCH, CXCL3, CXCL2, CXCL1, CXCL10, CX3CL1, TNFAIP3, TRAF1, SOCS3, IL6, IL15, LIF, EDN1, ICAM1, FAS, MMP3, MMP9, MMP14, CSF1, SELE, IL18R1, NOD2, CSF2, JAG1
